Signalling family: CX3C signalling
Organism: Mus musculus
Source: CellChatDB v2

Ligand -> receptor pairs (+ joins subunits):
- Cx3cl1 -> Cx3cr1 (secreted signaling; KEGG: mmu04060)

Ligand-side genes: Cx3cl1 (Fractalkine)
Receptor genes: Cx3cr1 (CX3C chemokine receptor 1)